pyrachlostrobin
Rattus norvegicus, Comparative Toxicogenomics Database, MeSH C513428

Pyrachlostrobin results in decreased activity of protein:
- Tspo (PMID 21251949)

Effects on cell and tissue processes:
- pyrachlostrobin inhibits the reaction [Triiodothyronine results in increased positive regulation of thyroid hormone mediated signaling pathway], in Pituitary Gland, Cell Line (PMID 30818834)
